DAP1 (SGD:S000006091)
GO-CAM causal activity model. Organism: Saccharomyces cerevisiae S288C.

Annotated activities:
- DAP1 has heme binding [direct assay: PMID 15713626]
- DAP1 acts in heme transport [direct assay: PMID 41129951]
- DAP1 acts in regulation of ergosterol biosynthetic process [genetic interaction: PMID 15713626]
Other statements:
- DAP1 (located in endosome) [direct assay: PMID 17954932]